Organism: Homo sapiens
EC: 4.2.1.2
Copies in the complex: 4

Function
Also acts as a tumor suppressor.

Reactions catalysed
L-Malic acid <=> Fumaric acid + Water

Enzyme or complex: Fumarate hydratase, mitochondrial (FH, UniProt P07954)